Organism: Escherichia coli K-12 MG1655
Location: Cell inner membrane; Multi-pass membrane protein
General function: Involved in transporter activity
Specific function: Involved in a peptide intake transport system that plays a role in the resistance to antimicrobial peptides

Pathways:
Cationic antimicrobial peptide (CAMP) resistance (eco01503)

Metabolites:
Cysteinylglycine; D-Alanyl-D-alanine; Glutathione; Homocarnosine; L-Ala-D-Glu-meso-A2pm; L-Cystathionine

Gene Ontology:
Component: cell part; membrane
Function: transporter activity
Process: establishment of localization; transport

References:
PMID 9097039, PMID 9278503, PMID 15919996, PMID 16738553

Protein: Peptide transport system permease protein sapB (sapB, b1293, UniProt P0AGH3)